Valine, leucine and isoleucine degradation in Streptococcus pneumoniae R6
Subsystem of Dias2019 - GSM model of S. pneumoniae R6 (BioModels BIOMD0000001090), a genome-scale metabolic model of Streptococcus pneumoniae R6. It holds 6 reactions and 3 genes.

- 2 Acetyl-CoA => CoA + Acetoacetyl-CoA in the cytoplasmic. 2Acetyl-CoA=>CoA+Acetoacetyl-CoA (EC 2.3.1.9), no gene assigned.
- H2O + Acetyl-CoA + Acetoacetyl-CoA => (S)-3-Hydroxy-3-methylglutaryl-CoA + CoA in the cytoplasmic. Acetyl-CoA+H2O+Acetoacetyl-CoA=>(S)-3-Hydroxy-3-methylglutaryl-CoA+CoA (EC 2.3.3.10), encoded by mvaS.
- (S)-3-Methyl-2-oxopentanoic acid + L-Glutamate => 2-Oxoglutarate + L-Isoleucine in the cytoplasmic. (S)-3-Methyl-2-oxopentanoicacid+L-Glutamate=>L-Isoleucine+2-Oxoglutarate (EC 2.6.1.42), encoded by ilvE.
- 4-Methyl-2-oxopentanoate + L-Glutamate => 2-Oxoglutarate + L-Leucine in the cytoplasmic. 4-Methyl-2-oxopentanoate+L-Glutamate=>L-Leucine+2-Oxoglutarate (EC 2.6.1.42, 2.6.1.6), encoded by ilvE.
- 3-Methyl-2-oxobutanoic acid + L-Glutamate => L-Valine + 2-Oxoglutarate in the cytoplasmic. 3-Methyl-2-oxobutanoicacid+L-Glutamate=>L-Valine+2-Oxoglutarate (EC 2.6.1.42, 2.6.1.6), encoded by ilvE.
- Enzyme N6-(dihydrolipoyl)lysine + NAD+ <=> NADH + H+ + Enzyme N6-(lipoyl)lysine in the cytoplasmic. EnzymeN6-(dihydrolipoyl)lysine+NAD+<=>EnzymeN6-(lipoyl)lysine+NADH+H+ (EC 1.8.1.4), encoded by acoL.

Genes: ilvE, acoL, mvaS